# Itgb1 (integrin beta 1 (fibronectin receptor beta))

Organism: Mus musculus
Source: PhosphoSitePlus regulatory sites

Modified sites with a known effect (5):
- Y783 phosphorylation: DTGENPIyKSAVTTV | domain Integrin_b_cyt | process: cell motility, altered; cell adhesion, altered | PMID 10891511; 11259684
- S785 phosphorylation: GENPIYKsAVTTVVN | domain Integrin_b_cyt | process: cell adhesion, altered | PMID 19555977
- T788 phosphorylation: PIYKSAVtTVVNPKY | domain Integrin_b_cyt | function: molecular association, regulation; activity, inhibited | process: exocytosis, induced; cell growth, induced; cell differentiation, induced; cytoskeletal reorganization; cell adhesion, altered; transcription, altered; cell adhesion, inhibited | protein binding: FN1 (disrupted); kindlin-2 (disrupted); SNX17 (disrupted) | note: The TT788-9AA mutant is defective in mediating cell attachment and does not contribute to fibronectin fibril formation. | PMID 19555977; 24719112; 34996844; 35090553; 9512507
- T789 phosphorylation: IYKSAVTtVVNPKYE | domain Integrin_b_cyt | function: molecular association, regulation; activity, inhibited | process: exocytosis, induced; cell growth, induced; cell differentiation, induced; cytoskeletal reorganization; cell adhesion, altered; transcription, altered; cell adhesion, inhibited | protein binding: FN1 (disrupted); kindlin-2 (disrupted); SNX17 (disrupted) | note: The TT788-9AA mutant is defective in mediating cell attachment and does not contribute to fibronectin fibril formation. | PMID 19555977; 24719112; 34996844; 35090553; 9512507
- Y795 phosphorylation: TTVVNPKyEGK____ | domain Integrin_b_cyt | process: cell motility, altered; cell adhesion, altered | PMID 10891511; 11259684

Protein type: Cell adhesion; Cell surface; Membrane protein, integral; Motility/polarity/chemotaxis; Receptor, misc.
UniProt: P09055
